A human disease entry

## Pathogens
* Dipylidium caninum

Name of this disease: Dipylidiasis
KEGG disease H02408
Category: Parasitic infectious disease

Dipylidiasis is a rare zoonotic infectious disease caused by Dipylidium caninum, a common intestinal tapeworm of dogs and cats. Humans get infection by accidental ingestion of the intermediate hosts. This parasitic disease is first described in humans in 1758.

## Classification
* Human diseases in ICD-11 classification > 01 Certain infectious or parasitic diseases > Parasitic diseases > Helminthiases > Diseases due to cestodes > 1F72  Dipylidiasis
* Genome-based classification of infectious diseases > Parasitic infections (animals) > Infections caused by nematodes

## Comment
* Intermediate hosts include the dog flea (Ctenocephalides canis), the cat flea (C. felis) and occasionally the human flea (Pulex irritans), as well as the chewing louse of dogs (Trichodectes canis).

## Cross-references
* ICD-11: 1F72
* MeSH: D002590

## References
* Cabello RR et al. Dipylidium caninum infection. BMJ Case Rep 2011:bcr0720114510 (2011) doi:10.1136/bcr.07.2011.4510
* Narasimham MV et al. Dipylidium caninum infection in a child: a rare case report. Indian J Med Microbiol 31:82-4 (2013) doi:10.4103/0255-0857.108738
* Jiang P et al. A Human Case of Zoonotic Dog Tapeworm, Dipylidium caninum (Eucestoda: Dilepidiidae), in China. Korean J Parasitol 55:61-64 (2017) doi:10.3347/kjp.2017.55.1.61
